Glycine betaine (N,N,N-trimethylglycine) has been shown to be a very efficient osmolyte found in a wide range of bacterial and plant species, where it is accumulated at high cytoplasmic concentrations in response to osmotic stress.
Was shown that S. meliloti (in contrast to Escherichia coli, Bacillus subtilis, and other bacteria), can use glycine betaine not only as osmoprotectants but as carbon, nitrogen, and energy sources as well.
Glycine betaine either can be taken up directly from the environment by specific transport systems or synthesized from choline by a two-step pathway with betaine aldehyde as intermediate. This pathway appears to be conserved in bacteria and plants, but shows divergence in the enzymes involved. Gram-positive bacteria such as Arthrobacter pascens and A. globiformis and the fungus Cylindrocarpon didymun use a soluble choline oxidase to catalyze both steps .
Higher plants and Gram-negative bacteria both are using a conserved betaine aldehyde dehydrogenase to catalyze the betaine aldehyde to glycine betaine reaction. The choline-to-betaine aldehyde reaction, however, is catalyzed by a choline monooxygenase in plants and by a choline dehydrogenase in bacteria such as E. coli, Pseudomonas aeruginosa, and S. meliloti.
In most organisms, betaine is synthesized as a result of the two-step oxidation of choline via betaine aldehyde, a toxic intermediate.The glycine betaine biosynthesis pathway has been characterized at the molecular level in E. coli and Bacillus subtilis.
In several higher plants from taxonomically unrelated families, the relevant enzymes are choline monooxygenase (CMO), a ferredoxin-dependent soluble Rieske-type protein, and betaine aldehyde dehydrogenase (BADH; EC 1.2.1.8), a soluble NAD+-dependent enzyme. These enzymes are found mostly in the chloroplast stroma and their activities, as well as levels of betaine, increase in response to salt stress. BADH has also been found in several plants that barely accumulate any betaine. In mammalian cells and in microorganisms such as Escherichia coli, betaine is synthesized by choline dehydrogenase (EC 1.1.99.1), a membrane-bound oxygen-dependent enzyme, in combination with betaine aldehyde dehydrogenase (EC 1.2.1.8).
Some bacteria, such as Synrhizobium meliloti and Pseudomonas aeruginosa, can degrade choline-O-sulfate to choline, which is then converted to glycine betaine and catabolized further into ammonia and pyruvate. The key enzyme for this process is choline sulfatase, encoded by the betC gene.
In contrast to these two pathways that each involve two enzymes, the biosynthesis of betaine is catalysed by a single flavoenzyme, choline oxidase (EC 1.1.3.17), in certain microorganisms, such as the soil bacterium Arthrobacter globiformis. As far as is known, to date this enzyme has only been found in microorganisms.

=========Variant codes:==========

1.0 - choline monooxygenase/betaine aldehyde dehydrogenase pathway (betaine is synthesized as a result of the two-step pathway with betaine aldehyde as intermediate);
1.1 – variant 1 + choline-O-sulfate degradation pathway;
2.0 - choline oxidase pathway;
3.0 – only Glycine betaine transport systems are present, no synthesis;
_3 - any of synthesis + transport system
( like in Escherichia coli – variant 1.13 -Choline-sulfatase + choline monooxygenase/betaine aldehyde dehydrogenase pathway + transport system);
-1 - indicates a genome without a functioning subsystem;
x - indicates that the genome possesses a functioning system, but a gene or genes that performs a role has not yet been identified.

Since many microorganisms are not capable of de novo glycine betaine synthesis and instead they use a two-step oxidation of choline via the intermediate glycine betaine aldehyde for its production, and thus depend on the efficient uptake of this precursor for the osmoregulatory glycine betaine production – I extended this SS to include the choline uptake systems.

===== Choline oxidase===========

Choline oxidase (E.C. 1.1.3.17) catalyzes the four-electron oxidation of choline to glycine betaine (N,N,N-trimethylglycine; betaine) via betaine aldehyde as intermediate. Molecular oxygen acts as primary electron acceptor in the reaction.
Choline oxidase has been purified from Cylindrocarpon didymum M-1, Alcaligenes sp., and Arthrobacter globiformis. Based on amino acid sequence comparisons, the enzyme can be grouped in the GMC oxidoreductase enzyme superfamily, which comprises enzymes like glucose oxidase, cholesterol oxidase, or cellobiose dehydrogenase, that utilize FAD as cofactor for catalysis and non-activated primary alcohols as substrate.

====== Glycine betaine uptake systems:============

The presence of uptake systems for glycine betaine has been reported for a variety of gram-negative and gram-positive bacteria and also in members of the Archaea.

------ ProV, ProW, and ProX :-------------

One of the most extensively studied uptake systems is the osmoregulatory locus known as proU, which is an operon that encodes a high-affinity ATP-binding cassette (ABC) transport system consisting of three proteins (ProV, ProW, and ProX), that is found both in E. coli and Salmonella enterica serovar Typhimurium:
- ProV is a peripheral membrane protein found on the cytoplasmic side which shares considerable sequence identity with ATP-binding proteins from other ABC systems.
- ProW is the integral membrane component of the transport system, and
- ProX represents the periplasmic glycine betaine-binding protein (GBBP).

---------- OpuA, OpuB and OpuC ABC uptake systems:--------------

Within the gram-positive bacteria, molecular aspects of glycine betaine uptake have been recently studied in details in B. subtilis. OpuA and OpuC are members of the superfamily of prokaryotic and eukaryotic ABC uptake systems.
The OpuA system is the predominant transporter for glycine betaine and consists of three components: an ATPase (OpuAA), an integral membrane protein (OpuAB), and a hydrophilic polypeptide (OpuAC) which functions as the GBBP. The OpuC glycine betaine uptake system is related to OpuA but contains an additional integral inner membrane component . Both OpuA and OpuC exhibit structural and functional similarities to the ProU system from E. coli. Except for OpuA which is highly specific for glycine betaine, the transport capacity of ProU and OpuC could be extended to other substrates. Upon osmotic stress, ProU is also involved in proline and proline betaine uptake, which both play a role in osmoadaptation in E. coli. OpuC is less specific since besides glycine betaine, choline, choline-O-sulfate, carnitine, crotonobetaine, and ectoine can enter the cell via this ABC transporter. In addition to these multicomponent binding protein-dependent systems, glycine betaine transporters composed of only one integral membrane protein have also been reported in many bacteria, such as ProP in the enteric bacteria and OpuD in B. subtilis.

OpuD is essential for glycine betaine uptake and osmoprotection in E. coli. OpuD shows a significant degree of sequence identity to the choline transporter BetT and the carnitine transporter CaiT from E. coli and a BetT-like protein from Haemophilus influenzae. These membrane proteins form a family of transporters involved in the uptake of trimethylammonium compounds. The OpuD-mediated glycine betaine transport activity in B. subtilis is controlled by the environmental osmolarity. High osmolarity stimulates de novo synthesis of OpuD and activates preexisting OpuD proteins to achieve maximal glycine betaine uptake activity.

There are two evolutionarily closely related ABC transport systems (OpuB and OpuC) for high-affinity, osmotically stimulated uptake of choline in B. subtilis.

===========B. subtilis gbsAB operon and Choline uptake (Ref.5)============================

B. subtilis possesses several dedicated transport systems for osmoprotectants, such as the osmoregulated proline transporter OpuE (osmoprotectant uptake) and the glycine betaine uptake systems OpuA, OpuC and OpuD. Physiological studies have shown that the OpuC system also serves as sole uptake route for the osmoprotectants ectoine, carnitine, crotonobetaine and choline-O-sulphate.
The first step in glycine betaine synthesis in B. subtilis and E. coli is performed by two different types of enzymes. A soluble, metal-containing, type III alcohol dehydrogenase (GbsB) functions in B. subtilis to convert choline into glycine betaine aldehyde, whereas this reaction is catalysed in E. coli by a FAD-containing, membrane-bound choline dehydrogenase, which can also oxidize glycine betaine aldehyde to glycine betaine at the same rate.

In contrast to the genetic arrangement for the glycine betaine biosynthetic genes in E. coli, the B. subtilis gbsAB operon (type III alcohol dehydrogenase (GbsB) and a glycine betaine aldehyde dehydrogenase (GbsA)) is not flanked by genes that could potentially encode a system mediating osmotically stimulated choline uptake.Choline uptake in B. subtilis is mediated by two evolutionarily highly conserved multicomponent ABC transporters that probably evolved through the duplication of a primordial gene cluster. Despite their close relatedness, these transporters display striking differences in their substrate specificity and play different physiological roles in the osmostress response of B. subtilis.



=======REFERENCES:============

1. Mandon K, Osteras M, Boncompagni E, Trinchant JC, Spennato G, Poggi MC, Le Rudulier D. The Sinorhizobium meliloti glycine betaine biosynthetic genes (betlCBA) are induced by choline and highly expressed in bacteroids. Mol Plant Microbe Interact. 2003 Aug;16(8):709-19. PMID: 12906115.

2. Osteras M, Boncompagni E, Vincent N, Poggi MC, Le Rudulier D. Presence of a gene encoding choline sulfatase in Sinorhizobium meliloti bet operon: choline-O-sulfate is metabolized into glycine betaine. Proc Natl Acad Sci U S A. 1998 Sep 15;95(19):11394-9.
PMID: 9736747.

4. Boncompagni E, Dupont L, Mignot T, Osteras M, Lambert A, Poggi MC, Le Rudulier D. Characterization of a Snorhizobium meliloti ATP-binding cassette histidine transporter also involved in betaine and proline uptake.J Bacteriol. 2000 Jul;182(13):3717-25.PMID: 10850986.

5.Kappes R.M., Kempf B., Kneip S., Boch J., Gade J., Meier-Wagner J.,
Bremer E. Two evolutionarily closely related ABC transporters mediate the
uptake of choline for synthesis of the osmoprotectant glycine betaine
in Bacillus subtilis. Mol. Microbiol. 32:203-216(1999). PMID: 10216873

6. Wargo MJ, Szwergold BS, Hogan DA. Identification of two gene clusters and a transcriptional regulator required for Pseudomonas aeruginosa glycine betaine catabolism. J Bacteriol. 2008 Apr;190(8):2690-9. PMID: 17951379




ScenarioInput CompoundsOutput CompoundsPaint on MapStatus in none



Glycine, serine and threonine metabolism (link to KEGG)Reactions not in Maps 
ReactionReactantsProductsIn Scenarios

Literature:
The Sinorhizobium meliloti glycine betaine biosynthetic genes (betlCBA) are induced by choline and highly expressed in bacteroids. Mandon K Molecular plant-microbe interactions : MPMI 2003 Aug, PMID 12906115
Two evolutionarily closely related ABC transporters mediate the uptake of choline for synthesis of the osmoprotectant glycine betaine in Bacillus subtilis. Kappes RM Molecular microbiology 1999 Apr, PMID 10216873
Identification of two gene clusters and a transcriptional regulator required for Pseudomonas aeruginosa glycine betaine catabolism. Wargo MJ Journal of bacteriology 2008 Apr, PMID 17951379
Characterization of a Snorhizobium meliloti ATP-binding cassette histidine transporter also involved in betaine and proline uptake. Boncompagni E Journal of bacteriology 2000 Jul, PMID 10850986
Presence of a gene encoding choline sulfatase in Sinorhizobium meliloti bet operon: choline-O-sulfate is metabolized into glycine betaine. OsterĂ¥s M Proceedings of the National Academy of Sciences of the United States of America 1998 Sep 15, PMID 9736747

These are the curators' notes on the SEED subsystem Choline and Betaine Uptake and Betaine Biosynthesis.